Caption: MapMan analysis and comparison of the metabolic changes in IR24 rice at 1 and 3 d after infection with the mutants ΔxanA and Δimp relative to those with PXO99A infection. In each comparison group, the corresponding DEGs with |log2 (fold change)| ≥ 1 were imported into MapMan software. The gray circles indicate that no differentially expressed genes were matched in this process. The red and blue squares attached to each metabolic pathway represent up- and downregulated genes, respectively. The color intensity represents the gene expression level (log2 ratio mutant/PXO99A), as indicated by the color scale. Detailed information is shown in Table S
Paper: Proteomic and Transcriptomic Analyses Provide Novel Insights into the Crucial Roles of Host-Induced Carbohydrate Metabolism Enzymes in Xanthomonas oryzae pv. oryzae Virulence and Rice-Xoo Interaction. Guichun Wu, et al. Rice (N Y). 2021;14:57. PMC8236019, F6
Pathway figure: Proteomic and Transcriptomic Analyses Provide Novel Insights into the Crucial Roles of Host-Induced Carbohydrate Metabolism Enzymes in Xanthomonas oryzae pv. oryzae Virulence and Rice-Xoo Interaction
